Data on one enzyme class from the literature (BRENDA) (part 11 of 15)
Reaction: breaks a beta-(1->4) bond in the backbone of a xyloglucan and transfers the xyloglucanyl segment on to O-4 of the non-reducing terminal glucose residue of an acceptor, which can be a xyloglucan or an oligosaccharide of xyloglucan

Molecular weight:
- 26500 Da (deglycosylated major enzyme form XET(6.3), SDS-PAGE); Tropaeolum majus [Stratilova 2010]
- 28000 Da (x * 28000, about, sequence calculation); Sinopodophyllum hexandrum [Dogra 2016]
- 29000 Da (glycosylated major enzyme form XET(6.3), SDS-PAGE); Tropaeolum majus [Stratilova 2010]
- 29500 Da (calculated from amino acid sequence); Actinidia hemsleyana, Actinidia deliciosa [Atkinson 2009]
- 29600 Da (calculated from amino acid sequence); Malus domestica [Atkinson 2009]
- 29700 Da (calculated from amino acid sequence); Malus domestica [Atkinson 2009]
- 29900 Da (calculated from amino acid sequence); Malus domestica [Atkinson 2009]
- 30000 Da (determined by SDS-PAGE and Western Blot analysis); Phaseolus vulgaris [Alonso-Simon 2007]
- 30100 Da (calculated from amino acid sequence); Malus domestica [Atkinson 2009]
- 30200 Da (calculated from amino acid sequence); Actinidia deliciosa, Malus domestica [Atkinson 2009]
- 30400 Da (calculated from amino acid sequence); Actinidia eriantha [Atkinson 2009]
- 30460 Da (x * 30460, tXET-B2); Solanum lycopersicum [Arrowsmith 1995]
- 30493 Da (x * 30493, tXET-B1); Solanum lycopersicum [Arrowsmith 1995]
- 31000 Da (SDS-PAGE); Hordeum vulgare [Hrmova 2007]
- 31000 Da (calculated from amino acid sequence); Malus domestica [Atkinson 2009]
- 31000 Da (x * 31000, SDS-PAGE); Equisetum fluviatile [Simmons 2015]
- 31000 Da (x * 31000, SDS-PAGE and calculated from the amino acid sequence, the cDNA encodes a 33.5 kDa precursor polypeptide, which is subsequently processed to a 31 kDa mature protein); Tropaeolum majus [de Silva 1993]
- 31100 Da (calculated from amino acid sequence); Actinidia chinensis [Atkinson 2009]
- 31200 Da (calculated from amino acid sequence); Actinidia eriantha [Atkinson 2009]
- 31730 Da (calculated molecular mass); Dimocarpus longan [Feng 2008]
- 31737 Da (x * 33115, native enzyme, mass spectrometry, x * 31737, deglycosyated enzyme, mass spectrometry); Brassica oleracea var. botrytis [Henriksson 2003]
- 31800 Da (calculated from amino acid sequence); Actinidia deliciosa, Actinidia eriantha, Malus domestica [Atkinson 2009]
- 31900 Da (calculated from amino acid sequence); Actinidia deliciosa, Malus domestica [Atkinson 2009]
- 32000 Da (SDS-PAGE); Populus tremula x Populus tremuloides, Cicer arietinum [Bollok 2005, Jimenez 2006]
- 32000 Da (calculated from amino acid sequence); Malus domestica [Atkinson 2009]
- 32000 Da (x * 32000, His-tagged recombinant tXET-B2 with predicted molecular mass of 32 kDa); Solanum lycopersicum [Arrowsmith 1995]
- 32000 Da (x * 32000, each isoenzyme, SDS-PAGE); Vigna radiata var. radiata, Brassica oleracea [Steele 2000, Steele 1999]
- 32200 Da (SDS-PAGE); Brassica rapa subsp. oleifera [Shin 2006]
- 32420 Da (calculated molecular mass); Dimocarpus longan [Feng 2008]
- 32930 Da (calculated molecular mass); Dimocarpus longan [Feng 2008]
- 33000 Da (x * 33000, SDS-PAGE); Vigna angularis [Rose 2002]
- 33000 x * 33000, SDS-PAGE; Vigna angularis [Nishitani 1992]
- 33000-35000 Da (SDS-PAGE shows a single, but somewhat diffuse band of 33-35 kDa, indicating that the protein could be glycosylated); Hordeum vulgare [Hrmova 2009]
- 33115 Da (x * 33115, native enzyme, mass spectrometry, x * 31737, deglycosyated enzyme, mass spectrometry); Brassica oleracea var. botrytis [Henriksson 2003]
- 33400 Da (calculated from amino acid sequence); Vigna radiata [Yun 2005]
- 33400 Da (x * 33400, predicted size of TCH4); Arabidopsis thaliana [Antosiesicz 1997]
- 33780 Da (mutant PttXET16-34 E85G, calculated molecular mass); Populus tremula x Populus tremuloides [Piens 2007]
- 33780 Da (mutant PttXET16-34 E85G, determined by ESI-TOF MS analysis); Populus tremula x Populus tremuloides [Piens 2007]
- 33790 Da (mutant PttXET16-34 E85A, calculated molecular mass); Populus tremula x Populus tremuloides [Piens 2007]
- 33790 Da (mutant PttXET16-34 E85A, determined by ESI-TOF MS analysis); Populus tremula x Populus tremuloides [Piens 2007]
- 33810 Da (mutant PttXET16-34 E85S, calculated molecular mass); Populus tremula x Populus tremuloides [Piens 2007]
- 33810 Da (mutant PttXET16-34 E85S, determined by ESI-TOF MS analysis); Populus tremula x Populus tremuloides [Piens 2007]
- 33850 Da (PttXET16-34, calculated molecular mass, glycoform GlcNAc2Man8); Populus tremula x Populus tremuloides [Piens 2008]
- 33900 Da (x * 33900, calculated from the amino acid sequence); Nicotiana tabacum [Herbers 2001]
- 34000 Da (x * 34000, predicted MW of the mature protein encoded by AdXET5 is 31.8 kDa, SDS-PAGE); Actinidia deliciosa [Schröder 1998]
- 34020 Da (PttXET16-34, calculated molecular mass, glycoform GlcNAc2Man9); Populus tremula x Populus tremuloides [Piens 2008]
- 34180 Da (PttXET16-34, calculated molecular mass, glycoform GlcNAc2Man10); Populus tremula x Populus tremuloides [Piens 2008]
- 35500 Da (calculated from amino acid sequence); Actinidia deliciosa [Atkinson 2009]
- 36000 Da (calculated from amino acid sequence); Malus domestica [Atkinson 2009]
- 36000 Da (determined by SDS-PAGE); Arabidopsis thaliana [Liu 2007]
- 36000 Da (x * 36000, probably glycosylated enzyme, Western blot); Nicotiana tabacum [Herbers 2001]
- 36700 Da (calculated from amino acid sequence); Actinidia chinensis [Atkinson 2009]
- 37000 Da (SDS-PAGE); Solanum lycopersicum [Saladie 2006]
- 38000 Da (SDS-PAGE); Betula pendula [Toikkanen 2007]
- 59000 Da; Zea mays [Genovesi 2008]

pH optimum:
- pI: 5.0-5.14; Tropaeolum majus [de Silva 1993]
- 4.5 (in vivo XET assay); Selaginella kraussiana [Van Sandt 2007b]
- 4.5-6.5; Diospyros kaki [Han 2015b]
- 4.5-6.5 (recombinant truncated isozyme); Diospyros kaki [Han 2015a]
- 4.7 (enzymatic assay); Zea mays [Genovesi 2008]
- 5; Populus tremula x Populus tremuloides, Arabidopsis thaliana, Populus tomentosa, Pinus radiata [Bollok 2005, Shi 2015a, Jiang 2020, Morales-Quintana 2019]
- 5 (AtXTH12); Arabidopsis thaliana [Maris 2011]
- 5-5.5; Populus tremula x Populus tremuloides, Diospyros kaki [Saura-Valls 2006, Han 2015b]
- 5-5.5 (isoenzyme C30); Brassica oleracea [Steele 2000]
- 5-5.5 (isoenzymes M35a, M35b and M55b); Vigna radiata var. radiata [Steele 2000]
- 5-5.5 (recombinant truncated isozyme); Diospyros kaki [Han 2015a]
- 5-6 (isozyme eXET); Tropaeolum majus [Sulova 2003b]
- 5-7 (isoenzymes M45 and M55a); Vigna radiata var. radiata [Steele 2000]
- 5-8.5; Tropaeolum majus [Stratilova 2010]
- 5.2 (XET activity assay); Arabidopsis thaliana [Liu 2007]
- 5.4; Populus tremula x Populus tremuloides [Kallas 2005]
- 5.5; Pisum sativum, Brassica oleracea var. botrytis, Allium ampeloprasum, Daucus carota, Cucumis sativus, Tropaeolum majus, Piper sp., Lactuca sativa ssp. capitata [Fry 1992, Henriksson 2003, Farkas 2005]
- 5.5 (assay at); Brassica oleracea, Populus tremula x Populus tremuloides, Petroselinum sp., Arabidopsis thaliana, Cuscuta reflexa, Tropaeolum majus [Takeda 2004, Nishikubo 2011, Chormova 2015, Shi 2015b, Olsen 2017, Nguyen-Phan 2019, Stratilova 2019]
- 5.5 (endotransglucosylase assay); Equisetum arvense, Equisetum fluviatile, Equisetum hyemale, Equisetum scirpoides, Equisetum telmateia, Equisetum variegatum, Coleochaete scutata [Fry 2008]
- 5.5 (enzyme kinetics assay); Populus tremula x Populus tremuloides [Saura-Valls 2008]
- 5.5 (recombinant enzyme); Diospyros kaki, Fragaria chiloensis [Han 2016a, Morales-Quintana 2020]
- 5.5 (xyloglucan endotransglucosylase assay); Arabidopsis thaliana [Takeda 2008]
- 5.5-5.8; Actinidia deliciosa [Schröder 1998]
- 5.5-8 (isozyme sXET, broad optimum); Tropaeolum majus [Sulova 2003b]
- 5.6 (assay at); Populus tremula x Populus tremuloides [Johansson 2004]
- 5.8 (assay at); Populus tremula x Populus tremuloides, Arabidopsis thaliana [Miedes 2013]
- 6; Vigna angularis, Hordeum vulgare, Betula pendula, Populus tomentosa [Kaku 2004, Hrmova 2007, Toikkanen 2007, Jiang 2020]
- 6 (AtXTH13); Arabidopsis thaliana [Maris 2011]
- 6 (assay at); Hordeum vulgare, Nicotiana tabacum, Solanum lycopersicum, Malus domestica [Vaaje-Kolstad 2010b, Miedes 2011, Munoz-Bertomeu 2013]
- 6 (isozyme XTH15 exhibits an unusually broad pH optimum, inactive at pH 3.5 and below, xyloglucan endotransglucosylase activity); Arabidopsis thaliana [Shi 2015a]
- 6 (isozyme XTH26); Arabidopsis thaliana [Maris 2009]
- 6 (recombinant enzyme); Diospyros kaki [Han 2016a]
- 6 (xyloglucan endotransglucosylase assay); Solanum lycopersicum [Miedes 2007]
- 6-6.5; Arabidopsis thaliana [Purugganan 1997]
- 6-6.5 (isoenzymes TCH4, Meri-5, EXGT and XTR9, EXGT shows very sharp pH-optimum at pH 6); Arabidopsis thaliana [Campbell 1999]
- 6.5; Fragaria vesca [Witasari 2019]
- 6.5 (isoenzymes C45a and C45b); Brassica oleracea [Steele 2000]
- 6.5 (isozyme XTH14); Arabidopsis thaliana [Maris 2009]
- 7 (AtXTH19); Arabidopsis thaliana [Maris 2011]
- 7.2 (AtXTH17); Arabidopsis thaliana [Maris 2011]
- 7.5 (AtXTH18); Arabidopsis thaliana [Maris 2011]

pH range:
- isozyme XTH31's hydrolase activity increases almost linearly with decreasing pH in the apoplastic range, pH6.2-4.5, consistent with a possible role in acid growth, inactive at pH 3.5 and below, xyloglucan endotransglucosylase activity; Arabidopsis thaliana [Shi 2015a]
- isozymes sXET and eXET show different pH-profiles; Tropaeolum majus [Sulova 2003b]
- pH-profile, sigmoidal decline in activity at high pH, at low pH occurs an abrupt drop in activity; Brassica oleracea var. botrytis [Henriksson 2003]
- 2-8 (recombinant enzyme, activity range, profile overview); Diospyros kaki [Han 2016a]
- 3-8 (recombinant enzyme, activity range, profile overview); Diospyros kaki [Han 2016a]
- 4-6 (isozyme DkXTH1 exhibits a bell-shaped pH profile, and a rapid loss of activity occurs when the pH ranges from pH 4 to pH 5, which is typical for XET isoenzymes); Diospyros kaki [Han 2015b]
- 4-7 (isozyme DkXTH2 exhibits a bell-shaped pH profile, and a rapid loss of activity occurs below pH 4, which is typical for XET isoenzymes); Diospyros kaki [Han 2015b]
- 4-7 (over 30% of maximal activity within this range, recombinant enzyme, profile overview); Fragaria chiloensis [Morales-Quintana 2020]
- 4-7 (pH 4: 25-35% of maximal activity, pH 7: 30-40% of maximal activity); Pisum sativum [Fry 1992]
- 4-8 (AtXTH13 is more tolerant to basic environments, retaining 40% of its maximal activity at pH 8.0, but it displays only 20% activity at pH 4.0. The enzyme is inactive at pH 3.5. Bell-shaped curve of AtXTH13); Arabidopsis thaliana [Maris 2011]
- 4-8 (bell-shaped curve of AtXTH12); Arabidopsis thaliana [Maris 2011]
- 4-8 (both isoenzymes show a fast and symmetrical decrease in activity on both sides of their optima followed by an acidic shoulder between pH 4.0 and 5.0 for XTH14 and between pH 4.0 and 4.5 for XTH26. At pH 4.0 and 8.0, XTH14 retains about 30% and XTH26 40% of its maximal activity); Arabidopsis thaliana [Maris 2009]
- 4.5-6.5 (pH-profile, rapid loss of activity below pH 4.5 and above pH 6.5); Populus tremula x Populus tremuloides [Kallas 2005]
- 4.5-8 (TCH4 and Meri-5 retain approximately 10-15% of its maximal activity at pH 4.5 and 65% at pH 8); Arabidopsis thaliana [Campbell 1999]
- 4.5-8 (XTR9 retains approximately 35% of its maximal activity at pH 4.5 and 30% at pH 8); Arabidopsis thaliana [Campbell 1999]
- 5-7; Populus tremula x Populus tremuloides [Bollok 2005]
- 5-7 (isozyme XTH26); Arabidopsis thaliana [Maris 2009]
- 5-7.5 (pH 5: about 30% of maximal activity, pH 7.5: about 40% of maximal activity); Arabidopsis thaliana [Purugganan 1997]
- 5-8 (active between); Actinidia deliciosa [Schröder 1998]
- 5.5-7 (isozyme XTH14); Arabidopsis thaliana [Maris 2009]
- 5.5-7.5; Solanum lycopersicum [Saladie 2006]
- 5.5-8 (the activity-pH profile of AtXTH17 totally shifts towards the alkali side with its optimum at pH 7.2 and with an unusual acid intolerance. AtXTH18 shows the highest acid tolerance of these three enzymes. At pH 6.0 the enzyme still displays 60% of its activity at pH 7.0, whereas the activities of AtXTH17 and AtXTH19 drop below 30% of their maximal activity at pH 6.0. At or below pH 5.5, all three enzymes display less than 20% of their maximal activities. On the basic side, AtXTH17 shows the highest tolerance with activity of more than 80% of maximal activity at pH 8.0); Arabidopsis thaliana [Maris 2011]
- 5.5-8 (the activity-pH profile of AtXTH18 totally shifts towards the alkali side with optimum at pH 7.5 and with an unusual acid intolerance. At pH 6.0 the enzyme still displays 60% of its activity at pH 7.0. At or below pH 5.5, the enzyme displays less than 20% of its maximal activity. On the basic side, AtXTH18 shows the highest tolerance with activities of more than 80% of its maximal activity at pH 8.0); Arabidopsis thaliana [Maris 2011]
- 5.5-8 (the activity-pH profile of AtXTH19 totally shifts towards the alkali side with optimum at pH 7.0 and with an unusual acid intolerance. Activity of AtXTH19 drops below 30% of its maximal activity at pH 6.0. At or below pH 5.5, the enzymes displays less than 20% of its maximal activities. AtXTH19 retains 90% of its maximal activity at pH 7.5, but shows a 40% activity drop between pH 7.5 and pH 8.0); Arabidopsis thaliana [Maris 2011]

Temperature optimum:
- assay at room temperature; Arabidopsis thaliana [Campbell 1999]
- 12-18 °C (recombinant TCH4 protein); Arabidopsis thaliana [Purugganan 1997]
- 15 °C; Populus tremula x Populus tremuloides [Bollok 2005]
- 18 °C (isoenzymes TCH4 and XTR9); Arabidopsis thaliana [Campbell 1999]
- 20 °C (assay at); Vigna radiata var. radiata, Arabidopsis sp., Brassica oleracea, Sinapis sp., Apium sp., Arabidopsis thaliana, Lens culinaris, Tropaeolum majus, Petroselinum sp. [Fry 1997, Steele 2000, Steele 2001, Shi 2015a, Chormova 2015, Shi 2015b, Nguyen-Phan 2019]
- 20 °C (endotransglucosylase assay); Equisetum arvense, Equisetum fluviatile, Equisetum hyemale, Equisetum scirpoides, Equisetum telmateia, Equisetum variegatum, Coleochaete scutata [Fry 2008]
- 20-25 °C; Arabidopsis thaliana [Maris 2011]
- 22 °C (assay at); Actinidia deliciosa, Populus tremula x Populus tremuloides [Schröder 1998, Johansson 2004]
- 22 °C (assay at room temperature); Tropaeolum majus [Stratilova 2019]
- 22 °C (enzymatic assay at room temperature); Zea mays [Genovesi 2008]
- 22 °C (in vivo XET assay); Selaginella kraussiana [Van Sandt 2007b]
- 22 °C (room temperature, assay at); Pisum sativum, Allium ampeloprasum, Daucus carota, Cucumis sativus, Tropaeolum majus, Piper sp., Lactuca sativa ssp. capitata [Farkas 2005]
- 24-34 °C (broad optimum); Vigna radiata var. radiata, Brassica oleracea [Steele 2000]
- 25 assay at; Vigna angularis [Nishitani 1992]
- 25 °C (XET activity assay); Arabidopsis thaliana [Liu 2007]
- 25 °C (assay at); Pisum sativum, Zea mays, Solanum lycopersicum, Acer pseudoplatanus, Taraxacum officinale, Lupinus polyphyllus, Marchantia polymorpha, Mnium hornum, Allium schoenoprasum, Holcus lanatus, Bromus erectus, Anthriscus sylvestris, Phaseolus vulgaris, Nicotiana tabacum, Populus tremula x Populus tremuloides, Arabidopsis thaliana, Malus domestica, Fragaria vesca, Populus tremula [Fry 1992, Lorences 1993, Potter 1993, Miedes 2011, Nishikubo 2011, Miedes 2013, Munoz-Bertomeu 2013, Witasari 2019, Kuluev 2018]
- 25 °C (xyloglucan endotransglucosylase assay); Solanum lycopersicum [Miedes 2007]
- 27 °C (assay at); Brassica oleracea [Takeda 2004]
- 27 °C (xyloglucan endotransglucosylase assay); Arabidopsis thaliana [Takeda 2008]
- 28 °C (isoenzyme Meri-5); Arabidopsis thaliana [Campbell 1999]
- 28-30 °C; Hordeum vulgare [Hrmova 2007]
- 30 °C; Betula pendula [Toikkanen 2007]
- 30 °C (XET activity assay); Phaseolus vulgaris [Alonso-Simon 2007]
- 30 °C (assay at); Tropaeolum majus, Hordeum vulgare [Sulova 2003b, Vaaje-Kolstad 2010b]
- 30 °C (enzyme kinetics assay); Populus tremula x Populus tremuloides [Saura-Valls 2008]
- 30-40 °C; Populus tremula x Populus tremuloides [Saura-Valls 2006]
- 37 assay at; Pinus radiata [Valenzuela 2014]
- 37 °C; Brassica oleracea var. botrytis, Arabidopsis thaliana, Populus tomentosa, Pinus radiata [Henriksson 2003, Maris 2009, Jiang 2020, Morales-Quintana 2019]
- 37 °C (assay at); Phaseolus vulgaris, Pisum sativum, Lens culinaris, Tamarindus indica, Tropaeolum majus, Vigna angularis, Diospyros kaki [Sulova 1995, Kaku 2004, Han 2015b]
- 37 °C (isoenzyme EXGT); Arabidopsis thaliana [Campbell 1999]
- 37 °C (recombinant enzyme); Fragaria chiloensis [Morales-Quintana 2020]
- 40 °C; Populus tremula x Populus tremuloides [Kallas 2005]
- 42 °C; Tropaeolum majus [Stratilova 2010]

Enzyme: EC 2.4.1.207: xyloglucan:xyloglucosyl transferase.

References:
[Fry 1992] Fry, S.C.; Smith, R.C.; Renwick, K.F.; Martin, D.J.; Hodge, S.K.; Matthews, K.J. Xyloglucan endotransglycosylase, a new wall-loosening enzyme activity from plants (1992), Biochem. J., 282, 821-828.
[Nishitani 1992] Nishitani, K.; Tominaga, R. Endo-xyloglucan transferase, a novel class of glycosyltransferase that catalyzes transfer of a segment of xyloglucan molecule to another xyloglucan molecule (1992), J. Biol. Chem., 267, 21058-21064.
[Lorences 1993] Lorences, E.P.; Fry, S.C. Xyloglucan oligosaccharides with at least two alpha-D-xylose residues act as acceptor substrates for xyloglucan endotransglycosylase and promote the depolymerisation of xyloglucan (1993), Physiol. Plant., 88, 105-112.
[de Silva 1993] de Silva, J.; Jarman, C.D.; Arrowsmith, D.A.; Stronach, M.S.; Chengappa, S.; Sidebottom, C.; Reid, J.S.G. Molecular characterization of a xyloglucan-specific endo-(1-->4)-beta-D-glucanase (xyloglucan endo-transglycosylase) from nasturtium seeds (1993), Plant J., 3, 701-711.
[Fry 1997] Fry, S.C. Novel "dot-blot" assays for glycosyltransferases and glycosylhydrolases: Optimization for xyloglucan endotransglycosylase (XET) activity (1997), Plant J., 11, 1141-1150.
[Schröder 1998] Schröder, R.; Atkinson, R.G.; Langenkämper, G.; Redgwell, R.J. Biochemical and molecular characterisation of xyloglucan endotransglycosylase from ripe kiwifruit (1998), Planta, 204, 242-251.
[Purugganan 1997] Purugganan, M.M.; Braam, J.; Fry, S.C. The Arabidopsis TCH4 xyloglucan endotransglycosylase. Substrate specificity, pH optimum, and cold tolerance (1997), Plant Physiol., 115, 181-190.
[Antosiesicz 1997] Antosiesicz, D.M.; Purugganan, M.M.; Polisensky, D.H.; Braam, J. Cellular localization of Arabidopsis xyloglucan endotransglycosylase-related proteins during development and after wind stimulation (1997), Plant Physiol., 115, 1319-1328.
[Potter 1993] Potter, I.; Fry, S.C. Xyloglucan endotransglycosylase activity in pea internodes. Effects of applied gibberellic acid (1993), Plant Physiol., 103, 235-241.
[Arrowsmith 1995] Arrowsmith, D.A.; de Silva, J. Characterisation of two tomato fruit-expressed cDNAs encoding xyloglucan endo-transglycosylase (1995), Plant Mol. Biol., 28, 391-403.
[Sulova 1995] Sulova, Z.; Lednicka, M.; Farkas, V. A colorimetric assay for xyloglucan-endotransglycosylase from germinating seeds (1995), Anal. Biochem., 229, 80-85.
[Steele 2000] Steele, N.M.; Fry, S.C. Differences in catalytic properties between native isoenzymes of xyloglucan endotransglycosylase (XET) (2000), Phytochemistry, 54, 667-680.
[Steele 1999] Steele, N.M.; Fry, S.C. Purification of xyloglucan endotransglycosylases (XETs): A generally applicable and simple method based on reversible formation of an enzyme-substrate complex (1999), Biochem. J., 340, 207-211.
[Steele 2001] Steele, N.M.; Sulova, Z.; Campbell, P.; Braam, J.; Farkas, V.; Fry, S.C. Ten isoenzymes of xyloglucan endotransglycosylase from plant cell walls select and cleave the donor substrate stochastically (2001), Biochem. J., 355, 671-679.
[Herbers 2001] Herbers, K.; Lorences, E.P.; Barrachina, C.; Sonnewald, U. Functional characterisation of Nicotiana tabacum xyloglucan endotransglycosylase (NtXET-1): Generation of transgenic tobacco plants and changes in cell wall xyloglucan (2001), Planta, 212, 279-287.
[Campbell 1999] Campbell, P.; Braam, J. In vitro activities of four xyloglucan endotransglycosylases from Arabidopsis (1999), Plant J., 18, 371-382.
[Rose 2002] Rose, J.K.C.; Braam, J.; Fry, S.C.; Nishitani, K. The XTH family of enzymes involved in xyloglucan endotransglucosylation and endohydrolysis: Current perspectives and a new unifying nomenclature (2002), Plant Cell Physiol., 43, 1421-1435.
[Henriksson 2003] Henriksson, H.; Denman, S.E.; Campuzano, I.D.; Ademark, P.; Master, E.R.; Teeri, T.T.; Brumer, H. N-linked glycosylation of native and recombinant cauliflower xyloglucan endotransglycosylase 16A (2003), Biochem. J., 375, 61-73.
[Kallas 2005] Kallas, A.M.; Piens, K.; Denman, S.E.; Henriksson, H.; Faldt, J.; Johansson, P.; Brumer, H.; Teeri, T.T. Enzymatic properties of native and deglycosylated hybrid aspen (Populus tremulaxtremuloides) xyloglucan endotransglycosylase 16A expressed in Pichia pastoris (2005), Biochem. J., 390, 105-113.
[Johansson 2004] Johansson, P.; Brumer, H.3rd.; Baumann, M.J.; Kallas, A.M.; Henriksson, H.; Denman, S.E.; Teeri, T.T.; Jones, T.A. Crystal structures of a poplar xyloglucan endotransglycosylase reveal details of transglycosylation acceptor binding (2004), Plant Cell, 16, 874-886.
[Kaku 2004] Kaku, T.; Tabuchi, A.; Wakabayashi, K.; Hoson, T. Xyloglucan oligosaccharides cause cell wall loosening by enhancing xyloglucan endotransglucosylase/hydrolase activity in azuki bean epicotyls (2004), Plant Cell Physiol., 45, 77-82.
[Sulova 2003b] Sulova, Z.; Baran, R.; Farkas, V. Divergent modes of action on xyloglucan of two isoenzymes of xyloglucan endo-transglycosylase from Tropaeolum majus (2003), Plant Physiol. Biochem., 41, 431-437.
[Farkas 2005] Farkas, V.; Ait-Mohand, F.; Stratilova, E. Sensitive detection of transglycosylating activity of xyloglucan endotransglycosylase/hydrolase (XTH) after isoelectric focusing in polyacrylamide gels (2005), Plant Physiol. Biochem., 43, 431-435.
[Takeda 2004] Takeda, T.; Fry, S.C. Control of xyloglucan endotransglucosylase activity by salts and anionic polymers (2004), Planta, 219, 722-732.
[Saladie 2006] Saladie, M.; Rose, J.K.; Cosgrove, D.J.; Catala, C. Characterization of a new xyloglucan endotransglucosylase/hydrolase (XTH) from ripening tomato fruit and implications for the diverse modes of enzymic action (2006), Plant J., 47, 282-295.
[Bollok 2005] Bollok, M.; Henriksson, H.; Kallas, A.; Jahic, M.; Teeri, T.T.; Enfors, S.O. Production of poplar xyloglucan endotransglycosylase using the methylotrophic yeast Pichia pastoris (2005), Appl. Biochem. Biotechnol., 126, 61-77.
[Saura-Valls 2006] Saura-Valls, M.; Faure, R.; Ragas, S.; Piens, K.; Brumer, H.; Teeri, T.T.; Cottaz, S.; Driguez, H.; Planas, A. Kinetic analysis using low-molecular mass xyloglucan oligosaccharides defines the catalytic mechanism of a Populus xyloglucan endotransglycosylase (2006), Biochem. J., 395, 99-106.
[Hrmova 2007] Hrmova, M.; Farkas, V.; Lahnstein, J.; Fincher, G.B. A Barley xyloglucan xyloglucosyl transferase covalently links xyloglucan, cellulosic substrates, and (1,3;1,4)-beta-D-glucans (2007), J. Biol. Chem., 282, 12951-12962.
[Toikkanen 2007] Toikkanen, J.H.; Niku-Paavola, M.L.; Bailey, M.; Immanen, J.; Rintala, E.; Elomaa, P.; Helariutta, Y.; Teeri, T.H.; Fagerstroem, R. Expression of xyloglucan endotransglycosylases of Gerbera hybrida and Betula pendula in Pichia pastoris (2007), J. Biotechnol., 130, 161-170.
[Jimenez 2006] Jimenez, T.; Martin, I.; Labrador, E.; Dopico, B. The immunolocation of a xyloglucan endotransglucosylase/hydrolase specific to elongating tissues in Cicer arietinum suggests a role in the elongation of vascular cells (2006), J. Exp. Bot., 57, 3979-3988.
[Yun 2005] Yun, H.S.; Kwon, C.; Kang, B.G.; Lee, J.S.; Han, T.; Chang, S.C.; Kim, S. A xyloglucan endotransglycosylase/hydrolase1, VrXTH1, is associated with cell elongation in mungbean hypocotyls (2005), Physiol. Plant., 125, 106-113.
[Shin 2006] Shin, Y.K.; Yum, H.; Kim, E.S.; Cho, H.; Gothandam, K.M.; Hyun, J.; Chung, Y.Y. BcXTH1, a Brassica campestris homologue of Arabidopsis XTH9, is associated with cell expansion (2006), Planta, 224, 32-41.
[Van Sandt 2007b] Van Sandt, V.S.; Suslov, D.; Verbelen, J.P.; Vissenberg, K. Xyloglucan endotransglucosylase activity loosens a plant cell wall (2007), Ann. Bot., 100, 1467-1473.
[Miedes 2007] Miedes, E.; Lorences, E.P. The implication of xyloglucan endotransglucosylase/hydrolase (XTHs) in tomato fruit infection by Penicillium expansum Link. A (2007), J. Agric. Food Chem., 55, 9021-9026.
[Genovesi 2008] Genovesi, V.; Fornale, S.; Fry, S.C.; Ruel, K.; Ferrer, P.; Encina, A.; Sonbol, F.M.; Bosch, J.; Puigdomenech, P.; Rigau, J.; Caparros-Ruiz, D. ZmXTH1, a new xyloglucan endotransglucosylase/hydrolase in maize, affects cell wall structure and composition in Arabidopsis thaliana (2008), J. Exp. Bot., 59, 875-889.
[Liu 2007] Liu, Y.B.; Lu, S.M.; Zhang, J.F.; Liu, S.; Lu, Y.T. A xyloglucan endotransglucosylase/hydrolase involves in growth of primary root and alters the deposition of cellulose in Arabidopsis (2007), Planta, 226, 1547-1560.
[Saura-Valls 2008] Saura-Valls, M.; Faure, R.; Brumer, H.; Teeri, T.T.; Cottaz, S.; Driguez, H.; Planas, A. Active-site mapping of a Populus xyloglucan endo-transglycosylase with a library of xylogluco-oligosaccharides (2008), J. Biol. Chem., 283, 21853-21863.
[Piens 2008] Piens, K.; Faure, R.; Sundqvist, G.; Baumann, M.J.; Saura-Valls, M.; Teeri, T.T.; Cottaz, S.; Planas, A.; Driguez, H.; Brumer, H. Mechanism-based labeling defines the free energy change for formation of the covalent glycosyl-enzyme intermediate in a xyloglucan endo-transglycosylase (2008), J. Biol. Chem., 283, 21864-21872.
[Piens 2007] Piens, K.; Henriksson, A.M.; Gullfot, F.; Lopez, M.; Faure, R.; Ibatullin, F.M.; Teeri, T.T.; Driguez, H.; Brumer, H. Glycosynthase activity of hybrid aspen xyloglucan endo-transglycosylase PttXET16-34 nucleophile mutants (2007), Org. Biomol. Chem., 5, 3971-3978.
[Fry 2008] Fry, S.C.; Mohler, K.E.; Nesselrode, B.H.; Frankova, L. Mixed-linkage beta-glucan: xyloglucan endotransglucosylase, a novel wall-remodelling enzyme from Equisetum (horsetails) and charophytic algae (2008), Plant J., 55, 240-252.
[Feng 2008] Feng, H.; Zhong, Y.; Xie, H.; Chen, J.; Li, J.; Lu, W. Differential expression and regulation of longan XET genes in relation to fruit growth (2008), Plant Sci., 174, 32-37.
[Alonso-Simon 2007] Alonso-Simon, A.; Garcia-Angulo, P.; Encina, A.E.; Alvarez, J.M.; Acebes, J.L.; Hayashi, T. Increase in XET activity in bean (Phaseolus vulgaris L.) cells habituated to dichlobenil (2007), Planta, 226, 765-771.
[Takeda 2008] Takeda, T.; Miller, J.G.; Fry, S.C. Anionic derivatives of xyloglucan function as acceptor but not donor substrates for xyloglucan endotransglucosylase activity (2008), Planta, 227, 893-905.
[Hrmova 2009] Hrmova, M.; Farkas, V.; Harvey, A.J.; Lahnstein, J.; Wischmann, B.; Kaewthai, N.; Ezcurra, I.; Teeri, T.T.; Fincher, G.B. Substrate specificity and catalytic mechanism of a xyloglucan xyloglucosyl transferase HvXET6 from barley (Hordeum vulgare L.) (2009), FEBS J., 276, 437-456.
[Maris 2009] Maris, A.; Suslov, D.; Fry, S.C.; Verbelen, J.P.; Vissenberg, K. Enzymic characterization of two recombinant xyloglucan endotransglucosylase/hydrolase (XTH) proteins of Arabidopsis and their effect on root growth and cell wall extension (2009), J. Exp. Bot., 60, 3959-3972.
[Stratilova 2010] Stratilova, E.; Ait-Mohand, F.; Rehulka, P.; Garajova, S.; Flodrova, D.; Rehulkova, H.; Farkas, V. Xyloglucan endotransglycosylases (XETs) from germinating nasturtium (Tropaeolum majus) seeds: Isolation and characterization of the major form (2010), Plant Physiol. Biochem., 48, 207-215.
[Atkinson 2009] Atkinson, R.; Johnston, S.; Yauk, Y.; Sharma, N.; Schroeder, R. Analysis of xyloglucan endotransglucosylase/hydrolase (XTH) gene families in kiwifruit and apple (2009), Postharvest Biol. Technol., 51, 149-157.
[Maris 2011] Maris, A.; Kaewthai, N.; Ekloef, J.M.; Miller, J.G.; Brumer, H.; Fry, S.C.; Verbelen, J.P.; Vissenberg, K. Differences in enzymic properties of five recombinant xyloglucan endotransglucosylase/hydrolase (XTH) proteins of Arabidopsis thaliana (2011), J. Exp. Bot., 62, 261-271.
[Vaaje-Kolstad 2010b] Vaaje-Kolstad, G.; Farkas, V.; Hrmova, M.; Fincher, G.B. Xyloglucan xyloglucosyl transferases from barley (Hordeum vulgare L.) bind oligomeric and polymeric xyloglucan molecules in their acceptor binding sites (2010), Biochim. Biophys. Acta, 1800, 674-684.
[Miedes 2011] Miedes, E.; Zarra, I.; Hoson, T.; Herbers, K.; Sonnewald, U.; Lorences, E.P. Xyloglucan endotransglucosylase and cell wall extensibility (2011), J. Plant Physiol., 168, 196-203.
[Nishikubo 2011] Nishikubo, N.; Takahashi, J.; Roos, A.A.; Derba-Maceluch, M.; Piens, K.; Brumer, H.; Teeri, T.T.; Stalbrand, H.; Mellerowicz, E.J. Xyloglucan endo-transglycosylase-mediated xyloglucan rearrangements in developing wood of hybrid aspen (2011), Plant Physiol., 155, 399-413.
[Miedes 2013] Miedes, E.; Suslov, D.; Vandenbussche, F.; Kenobi, K.; Ivakov, A.; Van Der Straeten, D.; Lorences, E.P.; Mellerowicz, E.J.; Verbelen, J.P.; Vissenberg, K. Xyloglucan endotransglucosylase/hydrolase (XTH) overexpression affects growth and cell wall mechanics in etiolated Arabidopsis hypocotyls (2013), J. Exp. Bot., 64, 2481-2497.
[Munoz-Bertomeu 2013] Munoz-Bertomeu, J.; Miedes, E.; Lorences, E.P. Expression of xyloglucan endotransglucosylase/hydrolase (XTH) genes and XET activity in ethylene treated apple and tomato fruits (2013), J. Plant Physiol., 170, 1194-1201.
[Shi 2015a] Shi, Y.Z.; Zhu, X.F.; Miller, J.G.; Gregson, T.; Zheng, S.J.; Fry, S.C. Distinct catalytic capacities of two aluminium-repressed Arabidopsis thaliana xyloglucan endotransglucosylase/hydrolases, XTH15 and XTH31, heterologously produced in Pichia (2015), Phytochemistry, 112, 160-169.
[Chormova 2015] Chormova, D.; Franková, L.; Defries, A.; Cutler, S.; Fry, S. Discovery of small molecule inhibitors of xyloglucan endotransglucosylase (XET) activity by high-throughput screening (2015), Phytochemistry, 117, 220-236.
[Simmons 2015] Simmons, T.; Mohler, K.; Holland, C.; Goubet, F.; Frankova¡, L.; Houston, D.; Hudson, A.; Meulewaeter, F.; Fry, S. Hetero-trans-beta-glucanase, an enzyme unique to Equisetum plants, functionalizes cellulose (2015), Plant J., 83, 753-769.
[Dogra 2016] Dogra, V.; Sharma, R.; Yelam, S. Xyloglucan endo-transglycosylase/hydrolase (XET/H) gene is expressed during the seed germination in Podophyllum hexandrum: a high altitude Himalayan plant (2016), Planta, 244, 205-215.
[Han 2015a] Han, Y.; Zhu, Q.; Zhang, Z.; Meng, K.; Hou, Y.; Ban, Q.; Suo, J.; Rao, J. Analysis of xyloglucan endotransglycosylase/hydrolase (XTH) genes and diverse roles of isoenzymes during persimmon fruit development and postharvest softening (2015), PLoS ONE, 10, e0123668.
[Valenzuela 2014] Valenzuela, C.; Ramos, P.; Carrasco, C.; Moya-Leon, M.; Herrera, R. Cloning and characterization of a xyloglucan endo-transglycosylase/hydrolase gene expressed in response to inclination in radiata pine seedlings (2014), Tree Genet. Genomes, 10, 1305-1315.
[Han 2016a] Han, Y.; Ban, Q.; Hou, Y.; Meng, K.; Suo, J.; Rao, J. Isolation and characterization of two persimmon xyloglucan endotransglycosylase/hydrolase (XTH) genes that have divergent functions in cell wall modification and fruit postharvest softening (2016), Front. Plant Sci., 7, 624 .
[Shi 2015b] Shi, Y.; Zhu, X.; Miller, J.; Gregson, T.; Zheng, S.; Fry, S. Distinct catalytic capacities of two aluminium-repressed Arabidopsis thaliana xyloglucan endotransglucosylase/hydrolases, XTH15 and XTH31, heterologously produced in Pichia (2015), Phytochemistry, 112, 160-169 .
[Han 2015b] Han, Y.; Zhu, Q.; Zhang, Z.; Meng, K.; Hou, Y.; Ban, Q.; Suo, J.; Rao, J. Analysis of xyloglucan endotransglycosylase/hydrolase (XTH) genes and diverse roles of isoenzymes during persimmon fruit development and postharvest softening (2015), PLoS ONE, 10, e0123668 .
[Olsen 2017] Olsen, S.; Krause, K. Activity of xyloglucan endotransglucosylases/hydrolases suggests a role during host invasion by the parasitic plant Cuscuta reflexa (2017), PLoS ONE, 12, e0176754 .
[Nguyen-Phan 2019] Nguyen-Phan, T.C.; Fry, S.C. Functional and chemical characterization of XAF a heat-stable plant polymer that activates xyloglucan endotransglucosylase/hydrolase (XTH) (2019), Ann. Bot., 124, 131-148 .
[Jiang 2020] Jiang, Y.; Li, Y.; Lu, C.; Tang, Y.; Jiang, X.; Gai, Y. Isolation and characterization of Populus xyloglucan endotransglycosylase/hydrolase (XTH) involved in osmotic stress responses (2020), Int. J. Biol. Macromol., 155, 1277-1287 .
[Morales-Quintana 2020] Morales-Quintana, L.; Beltran, D.; Mendez-Yanez, A.; Valenzuela-Riffo, F.; Herrera, R.; Moya-Leon, M.A. Characterization of FcXTH2, a novel xyloglucan endotransglycosylase/hydrolase enzyme of chilean strawberry with hydrolase activity (2020), Int. J. Mol. Sci., 21, 3380 .
[Witasari 2019] Witasari, L.D.; Huang, F.C.; Hoffmann, T.; Rozhon, W.; Fry, S.C.; Schwab, W. Higher expression of the strawberry xyloglucan endotransglucosylase/hydrolase genes FvXTH9 and FvXTH6 accelerates fruit ripening (2019), Plant J., 100, 1237-1253 .
[Stratilova 2019] Stratilova, B.; Firakova, Z.; Klaudiny, J.; Sestak, S.; Kozmon, S.; Strouhalova, D.; Garajova, S.; Ait-Mohand, F.; Horvathova, A.; Farkas, V.; Stratilova, E.; Hrmova, M. Engineering the acceptor substrate specificity in the xyloglucan endotransglycosylase TmXET6.3 from nasturtium seeds (Tropaeolum majus L.) (2019), Plant Mol. Biol., 100, 181-197 .
[Morales-Quintana 2019] Morales-Quintana, L.; Carrasco-Orellana, C.; Beltran, D.; Moya-Leon, M.A.; Herrera, R. Molecular insights of a xyloglucan endo-transglycosylase/hydrolase of radiata pine (PrXTH1) expressed in response to inclination kinetics and computational study (2019), Plant Physiol. Biochem., 136, 155-161 .
[Kuluev 2018] Kuluev, B.; Berezhneva, Z.; Knyazev, A.; Nikonorov, Y.; Chemeris, A. Role of PtrXTH1 and PnXTH1 genes encoding xyloglucan endo-transglycosylases in regulation of growth and adaptation of plants to stress factors (2018), Russ. J. Plant Physiol., 65, 38-48 .